EC 2.4.1.230: kojibiose phosphorylase (BRENDA)
Reaction: 2-alpha-D-glucosyl-D-glucose + phosphate = D-glucose + beta-D-glucose 1-phosphate
Class: Transferases > Glycosyltransferases > Hexosyltransferases
Synonyms: CsKP, kojibiose phosphorylase, KPase, PsKP, Py04_1502, YcjT
MetaCyc pathways: kojibiose degradation

Chaen, H.; Yamamoto, T.; Nishimoto, T.; Nakada, T.; Fukuda, S.; Sugimoto, T.; Kurimoto, M.; Tsujisaka, Y. Purification and characterization of a novel phosphorylase, kojibiose phosphorylase, from Thermoanaerobium brockii (1999), J. Appl. Glycosci., 46, 423-429.
Organisms: Thermoanaerobacter brockii
Protein: ATCC 35047
Substrates and products: D-glucose + beta-D-glucose 1-phosphate <=> 2-alpha-D-glucosyl-D-glucose + phosphate; kojibiose + phosphate -> beta-D-glucose-1-phosphate + D-glucose
Inhibitors (-): Hg2+; Pb2+
KM: 0.77 mM for beta-D-glucose 1-phosphate; 0.77 mM for kojibiose; 0.85 mM for phosphate; 3.52 mM for glucose
Subunits: x * 83000, SDS-PAGE
Molecular weight: 83000 Da (x * 83000, SDS-PAGE)
pH optimum: 5.5
Temperature optimum: 65 °C
pH stability: 5.5-9.7 (stable)
Thermal stability: 65 °C (stable up to)

Chaen, H.; Nishimoto, T.; Nakada, T.; Fukuda, S.; Kurimoto, M.; Tsujisaka, Y. Enzymatic synthesis of kojioligosaccharides using kojibiose phosphorylase (2001), J. Biosci. Bioeng., 92, 177-182.
Organisms: Thermoanaerobacter brockii
Substrates and products: D-glucose + beta-D-glucose 1-phosphate -> 2-alpha-D-glucosyl-D-glucose + phosphate (product: kojioligosaccharides having only the alpha-1,2-linkage are synthesized and the average degree of polymerization of oligosaccharides increases with decreasing proportions of glucose)
pI: 4.3-4.4 (isoelectric focusing)

Okada, H.; Fukushi, E.; Onodera, S.; Nishimoto, T.; Kawabata, J.; Kikuchi, M.; Shiomi, N. Synthesis and structural analysis of five novel oligosaccharides prepared by glucosyltransfer from beta-D-glucose 1-phosphate to isokestose and nystose using Thermoanaerobacter brockii kojibiose phosphorylase (2003), Carbohydr. Res., 338, 879-885.
Organisms: Thermoanaerobacter brockii
Substrates and products: D-glucose + beta-D-glucose 1-phosphate -> 2-alpha-D-glucosyl-D-glucose + phosphate (product: [O-alpha-D-glucopyranosyl-(1-2)]m-O-[beta-D-fructofuranosyl-(2-1)]2-alpha-D-glucopyranoside with m = 1, 2 or 3); D-glucose + O-beta-D-fructofuranosyl-(2-1)-O-beta-D-fructofuranosyl-(2-1)-O-beta-D-fructofuranosyl-(2-1)-glucopyranoside -> [O-alpha-D-glucopyranosyl-1(1-2)]n-O-[beta-D-fructofuranosyl-(2-1)]3-alpha-D-glucopyranoside + phosphate (product: n = 1 or 2)

Watanabe, H.; Higashiyama, T.; Aga, H.; Nishimoto, T.; Kubota, M.; Fukuda, S.; Kurimoto, M.; Tsujisaka, Y. Enzymatic synthesis of a 2-O-alpha-D-glucopyranosyl cyclic tetrasaccharide by kojibiose phosphorylase (2005), Carbohydr. Res., 340, 449-454.
Organisms: Thermoanaerobacter brockii
Substrates and products: cyclo-[(-6)-alpha-D-Glcp-(1-3)-alpha-D-Glcp-(1-6)-alpha-D-Glcp-(1-3)-alpha-D-Glcp-(1-)] + beta-D-glucose 1-phosphate -> cyclo-[(-6)-alpha-D-Glcp-(1-3)-alpha-D-Glcp-(1-6)-[alpha-D-Glcp-(1-2)]-alpha-D-Glcp-(1-3)-alpha-D-Glcp-(1-)] + phosphate (i.e. CTS; product: major product, i.e. 2-O-alpha-D-glucopyranosyl-CTS); enzyme also catalyzes the chain-extending reaction of the side chain of 2-O-alpha-D-glucopyranosyl-CTS
pH optimum: 5.5 (assay at)
Temperature optimum: 50 °C (assay at)

Yamamoto, T.; Mukai, K.; Yamashita, H.; Kubota, M.; Fukuda, S.; Kurimoto, M.; Tsujisaka, Y. Enhancement of thermostability of kojibiose phosphorylase from Thermoanaerobacter brockii ATCC35047 by random mutagenesis (2005), J. Biosci. Bioeng., 100, 212-215.
Organisms: Thermoanaerobacter brockii
Variants: D513N (enhanced thermostablility and thermoactivity)
Temperature optimum: 67.5 °C (wild-type)
Temperature range: 67.5-70 °C (mutant D513N)
Thermal stability: 60 °C (50% residual activity, mutant D513N 135 h, wild-type 85 h); 70 °C (50% residual activity, mutant D513N 110 min, wild-type 16 min); 75 °C (50% residual activity, mutant D513N 6 min, wild-type 1 min)

Yamamoto, T.; Maruta, K.; Mukai, K.; Yamashita, H.; Nishimoto, T.; Kubota, M.; Fukuda, S.; Kurimoto, M.; Tsujisaka, Y. Cloning and sequencing of kojibiose phosphorylase gene from Thermoanaerobacter brockii ATCC35047 (2004), J. Biosci. Bioeng., 98, 99-106.
Organisms: Thermoanaerobacter brockii, Thermoanaerobacter brockii ATCC 35047
Protein: strain ATCC35047, expression in Escherichia coli [Thermoanaerobacter brockii, Thermoanaerobacter brockii ATCC 35047]
Substrates and products: beta-D-glucose + beta-D-glucose 1-phosphate <=> 2-alpha-D-glucosyl-D-glucose + phosphate [Thermoanaerobacter brockii, Thermoanaerobacter brockii ATCC 35047]; kojibiose + phosphate <=> beta-D-glucose-1-phosphate + D-glucose [Thermoanaerobacter brockii, Thermoanaerobacter brockii ATCC 35047]
KM: 0.75 mM for phosphate (wild-type, pH 5.5, 60°C) [Thermoanaerobacter brockii]; 0.79 mM for beta-D-glucose 1-phosphate (wild-type, pH 5.5, 60°C) [Thermoanaerobacter brockii]; 0.8 mM for kojibiose (wild-type, pH 5.5, 60°C) [Thermoanaerobacter brockii]; 1.11 mM for phosphate (mutant D459N, pH 5.5, 60°C) [Thermoanaerobacter brockii]; 3.84 mM for beta-D-glucose (wild-type, pH 5.5, 60°C) [Thermoanaerobacter brockii]; 5.21 mM for kojibiose (mutant D459N, pH 5.5, 60°C) [Thermoanaerobacter brockii]; 8.57 mM for beta-D-glucose 1-phosphate (mutant D459N, pH 5.5, 60°C) [Thermoanaerobacter brockii]; 25.4 mM for beta-D-glucose (mutant D459N, pH 5.5, 60°C) [Thermoanaerobacter brockii]
Variants: D177N (106% of wild-type activity) [Thermoanaerobacter brockii]; D271N (69% of wild-type activity) [Thermoanaerobacter brockii]; D340N (89% of wild-type activity) [Thermoanaerobacter brockii]; D362N (complete loss of enzymic activity) [Thermoanaerobacter brockii]; D459N (increase in Km-values for kojibiose, beta-D-glucose 1-phosphate and glucose) [Thermoanaerobacter brockii]; E284Q (103% of wild-type activity) [Thermoanaerobacter brockii]; E642Q (complete loss of enzymic activity) [Thermoanaerobacter brockii]; K114Q (85% of wild-type activity) [Thermoanaerobacter brockii]; K403Q (73% of wild-type activity) [Thermoanaerobacter brockii]; K614Q (complete loss of enzymic activity) [Thermoanaerobacter brockii]; K749Q (78% of wild-type activity) [Thermoanaerobacter brockii]; R137Q (61% of wild-type activity) [Thermoanaerobacter brockii]; R33Q (31% of wild-type activity) [Thermoanaerobacter brockii]; R476Q (50% of wild-type activity) [Thermoanaerobacter brockii]; R48Q (62% of wild-type activity) [Thermoanaerobacter brockii]
pH optimum: 5.5 [Thermoanaerobacter brockii]
Temperature optimum: 65 °C [Thermoanaerobacter brockii]

Takahashi, N.; Okada, H.; Fukushi, E.; Onodera, S.; Nishimoto, T.; Kawabata, J.; Shiomi, N. Structural analysis of six novel oligosaccharides synthesized by glucosyl transfer from beta-D-glucose 1-phosphate to raffinose and stachyose using Thermoanaerobacter brockii kojibiose phosphorylase (2005), Tetrahedron, 16, 57-63.
Organisms: Thermoanaerobacter brockii
Substrates and products: beta-D-glucose 1-phosphate + raffinose -> 2-alpha-D-glucopyranosyl-raffinose + 2G(2-alpha-D-glucopyranosyl)2-raffinose + 2G(2-alpha-D-glucopyranosyl)3-raffinose; beta-D-glucose 1-phosphate + stachyose -> 2-alpha-D-glucopyranosyl-stachyose + 2G(2-alpha-D-glucopyranosyl)2-stachyose + 2G(2-alpha-D-glucopyranosyl)3-stachyose
pH optimum: 5.5 (assay at)
Temperature optimum: 50 °C (assay)

Yamamoto, T.; Yamashita, H.; Mukai, K.; Watanabe, H.; Kubota, M.; Chaen, H.; Fukuda, S. Construction and characterization of chimeric enzymes of kojibiose phosphorylase and trehalose phosphorylase from Thermoanaerobacter brockii (2006), Carbohydr. Res., 341, 2350-2359.
Organisms: Thermoanaerobacter brockii
Substrates and products: kojibiose + phosphate -> beta-D-glucose-1-phosphate + D-glucose
Variants: chimeric phosphorylases are constructed of the kojibiose phosphorylase gene and the trehalose phosphorylase gene from Thermoanaerobacter brockii. Chimera V-III show not trehalose phosphorylase, but kojibiose phosphorylase activity, although only 125 amino acid residues in 785 residues of chimera VIII are from that of kojibiose phosphorylase. Chimera V-III have 1% of the specific activity of the wild-type kojibiose phosphorylase. The temperature profile and kinetic parameters of chimera V-III are remarkably changed as compared to those of the wild-type kojibiose phosphorylase. Chimera VIII protein exists as a monomer in solution, whereas wild-type kojibiose phosphorylase and trehalose phosphorylase are hexamer and dimer structures, respectively. The chimera acts on nigerose, sophorose and laminaribiose, in addition to kojibiose. Chimera VIII is also able to act on sophorose and laminaribiose in the absence of inorganic phosphate, and produces two trisaccharides, beta-D-glucosyl-(1,6)-laminaribiose and laminaritriose, from laminaribiose
Purification: chimeric enzymes

Yamamoto, T.; Mukai, K.; Maruta, K.; Watanabe, H.; Yamashita, H.; Nishimoto, T.; Kubota, M.; Chaen, H.; Fukuda, S. Hyper expression of kojibiose phosphorylase gene and trehalose phosphorylase gene from Thermoanaerobacter brockii ATCC35047 in Bacillus subtilis and selaginose synthesis utilizing two phosphorylases (2005), J. Biosci. Bioeng., 100, 343-346.
Organisms: Thermoanaerobacter brockii, Thermoanaerobacter brockii TCC35047
Cloning: kojibiose phosphorylase gene and trehalose phosphorylase gene are intracellularly hyperexpressed under the control of the Bacillus amyloliquefaciens alpha-amylase promoter in Bacillus subtilis [Thermoanaerobacter brockii]
Application: synthesis (synthesis of selaginose by kojibiose phosphorylase gene and trehalose phosphorylase gene intracellularly hyperexpressed under the control of the Bacillus amyloliquefaciens alpha-amylase promoter in Bacillus subtilis) [Thermoanaerobacter brockii]

Yamamoto, T.; Watanabe, H.; Nishimoto, T.; Aga, H.; Kubota, M.; Chaen, H.; Fukuda, S. Acceptor recognition of kojibiose phosphorylase from Thermoanaerobacter brockii: syntheses of glycosyl glycerol and myo-inositol (2006), J. Biosci. Bioeng., 101, 427-433.
Organisms: Thermoanaerobacter brockii
Substrates and products: beta-D-glucose 1-phosphate + D-glucose -> 2-alpha-D-glucosyl-D-glucose + phosphate; beta-D-glucose 1-phosphate + glycerol -> O-alpha-D-glucopyranosyl-(1,1)-glycerol + O-alpha-glucopyranosyl-(1,2)-O-alpha-D-glucopyranosyl-(1,1)-glycerol + phosphate (0.27% of the activity with D-glucose); beta-D-glucose 1-phosphate + myo-inositol -> O-alpha-D-glucopyranosyl-(1,1)-myo-inositol + O-alpha-D-glucopyranosyl-(1,5)-myo-inositol + O-alpha-D-glucopyranosyl-(1,2)-O-alpha-D-glucopyranosyl-(1,1)-myo-inositol + O-alpha-D-glucopyranosyl-(1,2)-O-alpha-D-glucopyranosyl-(1,1)-myo-inositol (6.2% of the activity with D-glucose); no activity with ethanol, ethyleneglycol, 1-propanol, propyleneglycol, 1-butanol and 1,2-butanediol as acceptor

Takahashi, N.; Fukushi, E.; Onodera, S.; Benkeblia, N.; Nishimoto, T.; Kawabata, J.; Shiomi, N. Three novel oligosaccharides synthesized using Thermoanaerobacter brockii kojibiose phosphorylase (2007), Chem. Cent. J., 1, 18.
Organisms: Thermoanaerobacter brockii
Protein: kojP (Q8L163)
Natural substrates and products: 2-alpha-D-glucosyl-D-glucose + phosphate <=> D-glucose + beta-D-glucose 1-phosphate
Substrates and products: O-alpha-D-xylopyranosyl-(1-2)-beta-D-fructofuranoside + 2 beta-D-glucose 1-phosphate <=> O-alpha-D-glucopyranosyl-(1-[2-O-alpha-D-glucopyranosyl-1]1-2)-O-alpha-D-xylopyranosyl-(1-2)-beta-D-fructofuranoside + 2 phosphate; O-alpha-D-xylopyranosyl-(1-2)-beta-D-fructofuranoside + 3 beta-D-glucose 1-phosphate <=> O-alpha-D-glucopyranosyl-(1-[2-O-alpha-D-glucopyranosyl-1]2-2)-O-alpha-D-xylopyranosyl-(1-2)-beta-D-fructofuranoside + 3 phosphate; O-alpha-D-xylopyranosyl-(1-2)-beta-D-fructofuranoside + beta-D-glucose 1-phosphate <=> O-alpha-D-glucopyranosyl-(1-[2-O-alpha-D-glucopyranosyl-1]0-2)-O-alpha-D-xylopyranosyl-(1-2)-beta-D-fructofuranoside + phosphate
Purification: kojibiose phosphorylase is purified from a cell-free extract of Thermoanaerobacter brockii
Names used: kojibiose phosphorylase

Takahashi, N.; Fukushi, E.; Onodera, S.; Nishimoto, T.; Kawabata, J.; Shiomi, N. Isolation and identification of novel tri- and tetra-saccharides synthesized by Thermoanaerobacter brockii kojibiose phosphorylase (2007), J. Appl. Glycosci., 54, 195-200.
Organisms: Thermoanaerobacter brockii
Protein: kojP (Q8L163)
Natural substrates and products: 2-alpha-D-glucosyl-D-glucose + phosphate <=> D-glucose + beta-D-glucose 1-phosphate
Substrates and products: palatinose + 2 beta-D-glucose 1-phosphate <=> 2G(2-alpha-D-glucopyranosyl)2-palatinose + 2 phosphate; palatinose + 2 beta-D-glucose 1-phosphate <=> O-alpha-D-glucopyranosyl-(1-2)-O-alpha-D-glucopyranosyl-(1-2)-O-alpha-D-glucopyranosyl-(1-6)-D-fructofuranose + 2 phosphate; palatinose + beta-D-glucose 1-phosphate <=> 2G-alpha-D-glucopyranosyl-palatinose + phosphate; palatinose + beta-D-glucose 1-phosphate <=> O-alpha-D-glucopyranosyl-(1-2)-O-alpha-D-glucopyranosyl-(1-6)-D-fructofuranose + phosphate
Purification: kojibiose phosphorylase is purified from a cell-free extract of Thermoanaerobacter brockii
Names used: kojibiose phosphorylase

Nakai, H.; Petersen, B.O.; Westphal, Y.; Dilokpimol, A.; Abou Hachem, M.; Duus, J.?.; Schols, H.A.; Svensson, B. Rational engineering of Lactobacillus acidophilus NCFM maltose phosphorylase into either trehalose or kojibiose dual specificity phosphorylase (2010), Protein Eng. Des. Sel., 23, 781-787.
Organisms: Lactobacillus acidophilus, Thermoanaerobacter brockii, Thermoanaerobacter brockii ATCC 35047, Lactobacillus acidophilus NCFM
Natural substrates and products: 2-alpha-D-glucosyl-D-glucose + phosphate -> D-glucose + beta-D-glucose 1-phosphate [Thermoanaerobacter brockii, Thermoanaerobacter brockii ATCC 35047]
Substrates and products: 2-alpha-D-glucosyl-D-glucose + phosphate <=> D-glucose + beta-D-glucose 1-phosphate (activity of a LaMP loop 3 maltose phosphorylase mutant, no activity with wild-type maltose phosphorylase, which is strictly specific for maltose) [Lactobacillus acidophilus, Lactobacillus acidophilus NCFM]
KM: 9.3 mM for 2-alpha-D-glucosyl-D-glucose (pH 6.2, 45°C, recombinant loop 3 mutant 3 of maltose phosphorylase) [Lactobacillus acidophilus]; 16 mM for 2-alpha-D-glucosyl-D-glucose (pH 6.2, 45°C, recombinant loop 3 mutant 2 of maltose phosphorylase) [Lactobacillus acidophilus]; 84 mM for 2-alpha-D-glucosyl-D-glucose (pH 6.2, 45°C, recombinant loop 3 mutant 1 of maltose phosphorylase) [Lactobacillus acidophilus]
kcat: 0.097 s-1 for 2-alpha-D-glucosyl-D-glucose (pH 6.2, 45°C, recombinant loop 3 mutant 1 of maltose phosphorylase) [Lactobacillus acidophilus]; 0.12 s-1 for 2-alpha-D-glucosyl-D-glucose (pH 6.2, 45°C, recombinant loop 3 mutant 2 of maltose phosphorylase) [Lactobacillus acidophilus]; 2.4 s-1 for 2-alpha-D-glucosyl-D-glucose (pH 6.2, 45°C, recombinant loop 3 mutant 3 of maltose phosphorylase) [Lactobacillus acidophilus]
kcat/KM: 0.0011 mM-1 s-1 for 2-alpha-D-glucosyl-D-glucose (pH 6.2, 45°C, recombinant loop 3 mutant 1 of maltose phosphorylase) [Lactobacillus acidophilus]; 0.0075 mM-1 s-1 for 2-alpha-D-glucosyl-D-glucose (pH 6.2, 45°C, recombinant loop 3 mutant 2 of maltose phosphorylase) [Lactobacillus acidophilus]; 0.26 mM-1 s-1 for 2-alpha-D-glucosyl-D-glucose (pH 6.2, 45°C, recombinant loop 3 mutant 3 of maltose phosphorylase) [Lactobacillus acidophilus]
Function: evolution (the enzyme is a member of glycoside hydrolase family 65, GH65) [Lactobacillus acidophilus, Thermoanaerobacter brockii]; structure-function relationship analysis, homology modelling, overview. Substitution of maltose phosphorylase, EC 2.4.1.8, His413-Glu421, His413-Ile418 and His413-Glu415 from loop 3, that include His413 and Glu415 presumably recognising the alpha-anomeric O-1 group of the glucose moiety at subsite 1+, by corresponding to segments from Ser426-Ala431 in trehalose phosphorylase, EC 2.4.1.64, and Thr419-Phe427 in kojibiose phosphorylase, EC 2.4.1.230, thus confers the maltose phosphorylase with phosphorolytic activity towards trehalose and kojibiose, respectively. The loop 3 in GH65 disaccharide phosphorylase is a key determinant for specificity both in phosphorolysis and in regiospecific reverse phosphorolysis [Lactobacillus acidophilus]; structure-function relationship analysis, overview. The sequence Thr419-Phe427 is responsible for substrate specificity of the enzyme for kojibiose. The loop 3 in GH65 disaccharide phosphorylase is a key determinant for specificity both in phosphorolysis and in regiospecific reverse phosphorolysis [Thermoanaerobacter brockii]
Variants: substitution of maltose phosphorylase, EC 2.4.1.8, His413-Glu421, His413-Ile418 and His413-Glu415 from loop 3, that include His413 and Glu415 presumably recognising the alpha-anomeric O-1 group of the glucose moiety at subsite 1+, by corresponding to segments from Ser426-Ala431 in trehalose phosphorylase, EC 2.4.1.64, and Thr419-Phe427 in kojibiose phosphorylase, EC 2.4.1.230, thus confers the maltose phosphorylase with phosphorolytic activity towards trehalose and kojibiose, respectively [Lactobacillus acidophilus]
pH optimum: 3.4 (reverse phosphorolysis) [Lactobacillus acidophilus]; 6.2 (phosphorolysis) [Lactobacillus acidophilus]
Temperature optimum: 45 °C (phosphorolysis and reverse phosphorolysis) [Lactobacillus acidophilus]
Cloning: expression of His-tagged LaMP loop 3 mutants in Escherichia coli strain BL21(DE3) [Lactobacillus acidophilus]
Purification: recombinant His-tagged LaMP loop 3 mutants from Escherichia coli strain BL21(DE3) by affinity chromatography and dialysis [Lactobacillus acidophilus]
Names used: kojibiose phosphorylase [Thermoanaerobacter brockii]

Yamamoto, T.; Nishio-Kosaka, M.; Izawa, S.; Aga, H.; Nishimoto, T.; Chaen, H.; Fukuda, S. Enzymatic properties of recombinant kojibiose phosphorylase from Caldicellulosiruptor saccharolyticus ATCC43494 (2011), Biosci. Biotechnol. Biochem., 75, 1208-1210.
Organisms: Caldicellulosiruptor saccharolyticus, Caldicellulosiruptor saccharolyticus ATCC 43494
Natural substrates and products: 2-alpha-D-glucosyl-D-glucose + phosphate <=> D-glucose + beta-D-glucose 1-phosphate [Caldicellulosiruptor saccharolyticus, Caldicellulosiruptor saccharolyticus ATCC 43494]
Substrates and products: kojitetraose + phosphate <=> beta-D-glucose 1-phosphate + kojitriose [Caldicellulosiruptor saccharolyticus, Caldicellulosiruptor saccharolyticus ATCC 43494]; kojitriose + phosphate <=> beta-D-glucose 1-phosphate + 2-alpha-D-glucosyl-D-glucose [Caldicellulosiruptor saccharolyticus, Caldicellulosiruptor saccharolyticus ATCC 43494]; the enzyme is absolutely specific for kojioligosaccharides in the phosphorolysis reaction, no activity with lactose, sucrose, trehalose, cellobiose, isomaltose, maltose, nigerose, and neotrehalose. For the synthesis reaction, the enzyme is specific for D-glucose, followed by kojibiose and kojitriose, overview [Caldicellulosiruptor saccharolyticus, Caldicellulosiruptor saccharolyticus ATCC 43494]
Specific activity: 31.1 µmol/min/mg (purified recombinant enzyme, pH 6.0, 50°C, phosphorolysis) [Caldicellulosiruptor saccharolyticus]; 191.3 µmol/min/mg (purified recombinant enzyme, pH 6.0, 50°C, synthesis) [Caldicellulosiruptor saccharolyticus]
Function: evolution (the enzyme belongs to the glycoside hydrolase family 65, GH65) [Caldicellulosiruptor saccharolyticus]
Subunits: dimer (2 * 81000, recombinant enzyme, SDS-PAGE) [Caldicellulosiruptor saccharolyticus]
Molecular weight: 81000 Da (2 * 81000, recombinant enzyme, SDS-PAGE) [Caldicellulosiruptor saccharolyticus]; 170000 Da (recombinant enzyme, gel filtration) [Caldicellulosiruptor saccharolyticus]
pH optimum: 5.5 (synthesis) [Caldicellulosiruptor saccharolyticus]; 6 (phosphorolysis) [Caldicellulosiruptor saccharolyticus]
Temperature optimum: 75 °C (synthesis) [Caldicellulosiruptor saccharolyticus]; 85 °C (phosphorolysis) [Caldicellulosiruptor saccharolyticus]
pH stability: 3.5-10 (recombinant enzyme, stable at, phosphorolysis) [Caldicellulosiruptor saccharolyticus]; 5.5-10.5 (recombinant enzyme, stable at, synthesis) [Caldicellulosiruptor saccharolyticus]
Thermal stability: 75 °C (recombinant enzyme, stable up to, synthesis) [Caldicellulosiruptor saccharolyticus]; 85 °C (recombinant enzyme, stable up to, phosphorolysis) [Caldicellulosiruptor saccharolyticus]
Cloning: DNA and amino acid sequence determination and analysis, expression in Escherichia coli [Caldicellulosiruptor saccharolyticus]

Jung, J.H.; Seo, D.H.; Holden, J.F.; Park, C.S. Identification and characterization of an archaeal kojibiose catabolic pathway in the hyperthermophilic Pyrococcus sp. strain ST04 (2014), J. Bacteriol., 196, 1122-1131.
Organisms: Pyrococcus sp., Pyrococcus sp. ST04
Protein: I3RFR4 [Pyrococcus sp., Pyrococcus sp. ST04]
Natural substrates and products: 2-alpha-D-glucosyl-D-glucose + phosphate -> D-glucose + beta-D-glucose 1-phosphate (2-alpha-D-glucosyl-D-glucose i.e. kojibiose. The enzyme is involved in conversion of kojibiose into beta-D-glucose 6-phosphate, a substrate of the glycolytic pathway. Disaccharide utilization pathway via phosphorolysis in hyperthermophilic archaea) [Pyrococcus sp., Pyrococcus sp. ST04]
Substrates and products: 2-alpha-D-glucosyl-D-glucose + phosphate <=> D-glucose + beta-D-glucose 1-phosphate (2-alpha-D-glucosyl-D-glucose i.e. kojibiose) [Pyrococcus sp., Pyrococcus sp. ST04]; 3-O-alpha-D-glucosyl-D-glucose + phosphate -> D-glucose + beta-D-glucose 1-phosphate (1-alpha-D-glucosyl-D-glucose i.e. nigerose, at 0.23% of the activity with kojibiose) [Pyrococcus sp., Pyrococcus sp. ST04]; no activity with trehalose or cellobiose. Activity with maltose or isomaltose es less than 0.001% of the activity with kojibiose [Pyrococcus sp., Pyrococcus sp. ST04]
Metals and ions: CdCl2 (1 mM, elevates hydrolysis activity by 33%) [Pyrococcus sp.]; CuCl2 (1 mM, elevates hydrolysis activity by 40%) [Pyrococcus sp.]; the enzyme does not require metal ions [Pyrococcus sp.]; ZnCl2 (1 mM, elevates hydrolysis activity by 36%) [Pyrococcus sp.]
Inhibitors (-): MnCl2 (1 mM, 34% loss of activity) [Pyrococcus sp.]; 1 mM EDTA does not effect activity [Pyrococcus sp.]
KM: 1.34 mM for phosphate (pH 6.0, 90°C) [Pyrococcus sp.]; 2.5-3 mM for 2-alpha-D-glucosyl-D-glucose (pH 6.0, 90°C) [Pyrococcus sp.]; 36.8 mM for D-glucose (pH 6.0, 90°C) [Pyrococcus sp.]
kcat: 37.7 s-1 for phosphate (pH 6.0, 90°C) [Pyrococcus sp.]; 37.7 s-1 for 2-alpha-D-glucosyl-D-glucose (pH 6.0, 90°C) [Pyrococcus sp.]
kcat/KM: 14.9 mM-1 s-1 for 2-alpha-D-glucosyl-D-glucose (pH 6.0, 90°C) [Pyrococcus sp.]; 28.1 mM-1 s-1 for phosphate (pH 6.0, 90°C) [Pyrococcus sp.]
Specific activity: 10.7 µmol/min/mg (pH 6.0, 80°C, substrate: kojibiose) [Pyrococcus sp.]
Function: physiological function (the enzyme is involved in conversion of kojibiose into beta-D-glucose 6-phosphate, a substrate of the glycolytic pathway. Disaccharide utilization pathway via phosphorolysis in hyperthermophilic archaea) [Pyrococcus sp.]
Subunits: x * 80000, SDS-PAGE [Pyrococcus sp.]
Molecular weight: 80000 Da (x * 80000, SDS-PAGE) [Pyrococcus sp.]
pH optimum: 5 [Pyrococcus sp.]; 6 (assay at) [Pyrococcus sp.]
pH range: 4-6 (over 90% of maximal activity at pH 4.0 and at pH 6.0) [Pyrococcus sp.]
Temperature optimum: 90 °C [Pyrococcus sp.]
Thermal stability: 70 °C (20 min, stable) [Pyrococcus sp.]; 95 °C (half-life: 71 h) [Pyrococcus sp.]; 100 °C (2 h, over 40% of the activity remains. Half-life: 1.9 h) [Pyrococcus sp.]
Cloning: heterologous expression in Escherichia coli [Pyrococcus sp.]
Purification: recombinant enzyme [Pyrococcus sp.]
Names used: kojibiose phosphorylase [Pyrococcus sp.]; PsKP [Pyrococcus sp.]; Py04_1502 (locus name) [Pyrococcus sp.]

Okada, S.; Yamamoto, T.; Watanabe, H.; Nishimoto, T.; Chaen, H.; Fukuda, S.; Wakagi, T.; Fushinobu, S. Structural and mutational analysis of substrate recognition in kojibiose phosphorylase (2014), FEBS J., 281, 778-786.
Organisms: Caldicellulosiruptor saccharolyticus
Protein: Csac_0439 (A4XGP2)
Natural substrates and products: 2-alpha-D-glucosyl-D-glucose + phosphate <=> D-glucose + beta-D-glucose 1-phosphate
Substrates and products: 3-O-alpha-D-glucopyranosyl-D-glucopyranose + phosphate -> D-glucose + beta-D-glucose 1-phosphate (low activity, reaction of nigerose phosphorylase, EC 2.4.1.279); alpha,alpha-trehalose + phosphate -> D-glucose + beta-D-glucose 1-phosphate (very low activity, reaction of trehalose phosphorylase, EC 2.4.1.64); maltose + phosphate -> D-glucose + beta-D-glucose 1-phosphate (very low, activity, reaction of maltose phosphorylase, EC 2.4.1.8); nigerose, maltose, and trehalose are minor substrates for the wild-type enzyme, substrate specificity of wild-type and mutant enzymes, overview
Function: evolution (the kojibiose phosphorylase belongs to the glycoside hydrolase (GH) family 65, that contains phosphorylases acting on maltose (Glc-alpha1,4-Glc), kojibiose (Glc-alpha1,2-Glc), trehalose (Glc-alpha1,alpha1,-Glc), and nigerose (Glc-alpha1,3-Glc). The loop 3 region comprising the active site of kojibiose phosphorylase is significantly longer than the active sites of other enzymes, and three residues around this loop, Trp391, Glu392, and Thr417, recognize kojibiose); the loop 3 region comprises the active site of kojibiose, three residues around this loop, Trp391, Glu392, and Thr417, recognize kojibiose. Trp391 and Glu392, especially the latter, are required for the kojibiose activity, active site structure and substrate binding, overview. Comparison of substrate recognition by kojibiose phosphorylase CsKP from Caldicellulosiruptor saccharolyticus and maltose phosphorylase LbMP from Lactobacillus brevis, modeling, overview
Variants: E392R (site-directed mutagenesis, the mutant shows reduced activity compared to the wild-type enzyme); E392R/T417A (site-directed mutagenesis, the mutant shows reduced activity compared to the wild-type enzyme); E392R/T417I (site-directed mutagenesis, the mutant shows reduced activity compared to the wild-type enzyme); T417A (site-directed mutagenesis, the mutant shows reduced activity compared to the wild-type enzyme); T417F (site-directed mutagenesis, the mutant shows reduced activity compared to the wild-type enzyme); T417I (site-directed mutagenesis, the mutant shows reduced activity compared to the wild-type enzyme); W391M/E392V (site-directed mutagenesis, the mutant shows reduced activity compared to the wild-type enzyme); W391M/E392V/T417A (site-directed mutagenesis, the mutant shows reduced activity compared to the wild-type enzyme); W391M/E392V/T417I (site-directed mutagenesis, the mutant shows reduced activity compared to the wild-type enzyme)
pH optimum: 6 (assay at)
Temperature optimum: 50 °C (assay at)
Crystal structure: purified enzyme in complex with glucose and phosphate and in complex with kojibiose and sulfate, Glc-PO4 crystals are obtained at 25°C by sitting drop vapor diffusion method, mixing 0.001 ml of 5.9 m/ml protein in 5 mM Tris/HCl, pH 7.5, with an equal volume of reservoir solution containing 5 mM D-glucose, 5 mM sodium phosphate, pH 8.5, 10% v/v 2-propanol, 10% w/v PEG 3350, and 0.1 M Tris/HCl, pH 8.5, the kojibiose-SO4 crystals are obtained at 25°C by hanging drop vapor diffusion method, mixing of 0.001 ml of 5.4 mg/ml protein solution in 5 mM Tris/HCl, pH 7.5, with an equal volume of reservoir solution containing 5 mM kojibiose, 0.2 M NaCl, 2.0 M (NH4)2SO4, and 0.1 M sodium cacodylate, pH 6.5, X-ray diffraction structure determination and analysis at 2.05-2.80 A resolution, structures PDB IDs 3WIR and 3WIQ, molecular replacement with the maltose phosphorylase structure from Lactobacillus brevis LbMP, PDB ID 1H54, as the search model
Cloning: recombinant expression of wild-type and mutant enzymes
Purification: recombinant wild-type and mutant enzymes
Application: synthesis (the phosphorylase can efficiently catalyze the reverse reaction with high specificity, and thus can be applied to the practical synthesis of alpha-glucosyl oligosaccharides)
Names used: CsKP

Mukherjee, K.; Narindoshvili, T.; Raushel, F.M. Discovery of a kojibiose phosphorylase in Escherichia coli K-12 (2018), Biochemistry, 57, 2857-2867 .
Organisms: Escherichia coli, Escherichia coli MG1655
Protein: ycjT (P77154) [Escherichia coli, Escherichia coli MG1655]
Substrates and products: 2-alpha-D-glucosyl-D-glucose + phosphate -> D-glucose + beta-D-glucose 1-phosphate [Escherichia coli, Escherichia coli MG1655]; beta-D-glucose-1-phosphate + 1,5-anhydro-D-glucitol -> ? + phosphate [Escherichia coli, Escherichia coli MG1655]; D-sorbitol + 1,5-anhydro-D-glucitol -> ? + phosphate [Escherichia coli, Escherichia coli MG1655]; L-iditol + 1,5-anhydro-D-glucitol -> ? + phosphate [Escherichia coli, Escherichia coli MG1655]; L-sorbose + 1,5-anhydro-D-glucitol -> ? + phosphate [Escherichia coli, Escherichia coli MG1655]
KM: 1.05 mM for 2-alpha-D-glucosyl-D-glucose (pH 7.5, 30°C) [Escherichia coli]
kcat: 1.1 s-1 for 2-alpha-D-glucosyl-D-glucose (pH 7.5, 30°C) [Escherichia coli]
kcat/KM: 1.12 mM-1 s-1 for 2-alpha-D-glucosyl-D-glucose (pH 7.5, 30°C) [Escherichia coli]
pH optimum: 7.5 (assay at) [Escherichia coli]
Temperature optimum: 30 °C (assay at) [Escherichia coli]
Names used: YcjT [Escherichia coli]